Dnah6 (MGI:MGI:107744)
GO-CAM causal activity model. Organism: Mus musculus.

Annotated activities:
- Dnah6 has microtubule motor activity [curator inference: PMID 9373155]
- Dnah6 acts causally upstream of or within cilium movement [curator inference: PMID 9373155]
Other statements:
- Dnah6 (part of inner dynein arm) [match to sequence model: PMID 9373155]